Data on one enzyme class from the literature (BRENDA) (part 4 of 13)
Reaction: acyl-CoA + cholesterol = CoA + cholesterol ester

Inhibitors (-) (continued):
- (3S,4aR,6S,6aS,12R,12aS,12bS)-3-(acetyloxy)-4-[(acetyloxy)methyl]-12-hydroxy-4,6a,12b-trimethyl-11-oxo-9-(pyridin-3-yl)-1,3,4,4a,5,6,6a,12,12a,12b-decahydro-2H,11H-naphtho[2,1-b]pyrano[3,4-e]pyran-6-yl 4-aminobenzoate; Homo sapiens [Ohtawa 2013a]
- (3S,4aR,6S,6aS,12R,12aS,12bS)-3-(acetyloxy)-4-[(acetyloxy)methyl]-12-hydroxy-4,6a,12b-trimethyl-11-oxo-9-(pyridin-3-yl)-1,3,4,4a,5,6,6a,12,12a,12b-decahydro-2H,11H-naphtho[2,1-b]pyrano[3,4-e]pyran-6-yl 4-bromo-2-fluorobenzoate; Homo sapiens [Ohtawa 2013a]
- (3S,4aR,6S,6aS,12R,12aS,12bS)-3-(acetyloxy)-4-[(acetyloxy)methyl]-12-hydroxy-4,6a,12b-trimethyl-11-oxo-9-(pyridin-3-yl)-1,3,4,4a,5,6,6a,12,12a,12b-decahydro-2H,11H-naphtho[2,1-b]pyrano[3,4-e]pyran-6-yl 4-bromo-3-fluorobenzoate; Homo sapiens [Ohtawa 2013a]
- (3S,4aR,6S,6aS,12R,12aS,12bS)-3-(acetyloxy)-4-[(acetyloxy)methyl]-12-hydroxy-4,6a,12b-trimethyl-11-oxo-9-(pyridin-3-yl)-1,3,4,4a,5,6,6a,12,12a,12b-decahydro-2H,11H-naphtho[2,1-b]pyrano[3,4-e]pyran-6-yl 4-bromobenzoate; Homo sapiens [Ohtawa 2013a]
- (3S,4aR,6S,6aS,12R,12aS,12bS)-3-(acetyloxy)-4-[(acetyloxy)methyl]-12-hydroxy-4,6a,12b-trimethyl-11-oxo-9-(pyridin-3-yl)-1,3,4,4a,5,6,6a,12,12a,12b-decahydro-2H,11H-naphtho[2,1-b]pyrano[3,4-e]pyran-6-yl 4-chloro-2-iodobenzoate; Homo sapiens [Ohtawa 2013a]
- (3S,4aR,6S,6aS,12R,12aS,12bS)-3-(acetyloxy)-4-[(acetyloxy)methyl]-12-hydroxy-4,6a,12b-trimethyl-11-oxo-9-(pyridin-3-yl)-1,3,4,4a,5,6,6a,12,12a,12b-decahydro-2H,11H-naphtho[2,1-b]pyrano[3,4-e]pyran-6-yl 4-chlorobenzoate; Homo sapiens [Ohtawa 2013a]
- (3S,4aR,6S,6aS,12R,12aS,12bS)-3-(acetyloxy)-4-[(acetyloxy)methyl]-12-hydroxy-4,6a,12b-trimethyl-11-oxo-9-(pyridin-3-yl)-1,3,4,4a,5,6,6a,12,12a,12b-decahydro-2H,11H-naphtho[2,1-b]pyrano[3,4-e]pyran-6-yl 4-cyano-3-fluorobenzoate; Homo sapiens [Ohtawa 2013a]
- (3S,4aR,6S,6aS,12R,12aS,12bS)-3-(acetyloxy)-4-[(acetyloxy)methyl]-12-hydroxy-4,6a,12b-trimethyl-11-oxo-9-(pyridin-3-yl)-1,3,4,4a,5,6,6a,12,12a,12b-decahydro-2H,11H-naphtho[2,1-b]pyrano[3,4-e]pyran-6-yl 4-cyanobenzoate; Homo sapiens [Ohtawa 2013a, Ohtawa 2013b, Ohtawa 2013c]
- (3S,4aR,6S,6aS,12R,12aS,12bS)-3-(acetyloxy)-4-[(acetyloxy)methyl]-12-hydroxy-4,6a,12b-trimethyl-11-oxo-9-(pyridin-3-yl)-1,3,4,4a,5,6,6a,12,12a,12b-decahydro-2H,11H-naphtho[2,1-b]pyrano[3,4-e]pyran-6-yl 4-ethenylbenzoate; Homo sapiens [Ohtawa 2013a]
- (3S,4aR,6S,6aS,12R,12aS,12bS)-3-(acetyloxy)-4-[(acetyloxy)methyl]-12-hydroxy-4,6a,12b-trimethyl-11-oxo-9-(pyridin-3-yl)-1,3,4,4a,5,6,6a,12,12a,12b-decahydro-2H,11H-naphtho[2,1-b]pyrano[3,4-e]pyran-6-yl 4-ethylbenzoate; Homo sapiens [Ohtawa 2013a]
- (3S,4aR,6S,6aS,12R,12aS,12bS)-3-(acetyloxy)-4-[(acetyloxy)methyl]-12-hydroxy-4,6a,12b-trimethyl-11-oxo-9-(pyridin-3-yl)-1,3,4,4a,5,6,6a,12,12a,12b-decahydro-2H,11H-naphtho[2,1-b]pyrano[3,4-e]pyran-6-yl 4-fluorobenzoate; Homo sapiens [Ohtawa 2013a]
- (3S,4aR,6S,6aS,12R,12aS,12bS)-3-(acetyloxy)-4-[(acetyloxy)methyl]-12-hydroxy-4,6a,12b-trimethyl-11-oxo-9-(pyridin-3-yl)-1,3,4,4a,5,6,6a,12,12a,12b-decahydro-2H,11H-naphtho[2,1-b]pyrano[3,4-e]pyran-6-yl 4-hydroxybenzoate; Homo sapiens [Ohtawa 2013a]
- (3S,4aR,6S,6aS,12R,12aS,12bS)-3-(acetyloxy)-4-[(acetyloxy)methyl]-12-hydroxy-4,6a,12b-trimethyl-11-oxo-9-(pyridin-3-yl)-1,3,4,4a,5,6,6a,12,12a,12b-decahydro-2H,11H-naphtho[2,1-b]pyrano[3,4-e]pyran-6-yl 4-iodobenzoate; Homo sapiens [Ohtawa 2013a]
- (3S,4aR,6S,6aS,12R,12aS,12bS)-3-(acetyloxy)-4-[(acetyloxy)methyl]-12-hydroxy-4,6a,12b-trimethyl-11-oxo-9-(pyridin-3-yl)-1,3,4,4a,5,6,6a,12,12a,12b-decahydro-2H,11H-naphtho[2,1-b]pyrano[3,4-e]pyran-6-yl 4-methoxybenzoate; Homo sapiens [Ohtawa 2013a]
- (3S,4aR,6S,6aS,12R,12aS,12bS)-3-(acetyloxy)-4-[(acetyloxy)methyl]-12-hydroxy-4,6a,12b-trimethyl-11-oxo-9-(pyridin-3-yl)-1,3,4,4a,5,6,6a,12,12a,12b-decahydro-2H,11H-naphtho[2,1-b]pyrano[3,4-e]pyran-6-yl 4-nitrobenzoate; Homo sapiens [Ohtawa 2013a]
- (3S,4aR,6S,6aS,12R,12aS,12bS)-3-(acetyloxy)-4-[[(2,4-dimethoxyphenyl)methyl]carbamoyl]-12-hydroxy-4,6a,12b-trimethyl-11-oxo-9-(pyridin-3-yl)-1,3,4,4a,5,6,6a,12,12a,12b-decahydro-2H,11H-naphtho[2,1-b]pyrano[3,4-e]pyran-6-yl 4-cyanobenzoate; Homo sapiens [Ohtawa 2013b]
- (3S,4aR,6S,6aS,12R,12aS,12bS)-3-(acetyloxy)-6-[(4-cyanobenzoyl)oxy]-12-hydroxy-4,6a,12b-trimethyl-11-oxo-9-(pyridin-3-yl)-1,3,4,4a,5,6,6a,12,12a,12b-decahydro-2H,11H-naphtho[2,1-b]pyrano[3,4-e]pyran-4-carboxylic acid; Homo sapiens [Ohtawa 2013b]
- (3S,4aR,6S,6aS,12R,12aS,12bS)-3-(benzoyloxy)-4-[(benzoyloxy)methyl]-12-hydroxy-4,6a,12b-trimethyl-11-oxo-9-(pyridin-3-yl)-1,3,4,4a,5,6,6a,12,12a,12b-decahydro-2H,11H-naphtho[2,1-b]pyrano[3,4-e]pyran-6-yl 4-cyanobenzoate; Homo sapiens [Ohtawa 2013b]
- (3S,4aR,6S,6aS,12R,12aS,12bS)-3-(hexanoyloxy)-4-[(hexanoyloxy)methyl]-12-hydroxy-4,6a,12b-trimethyl-11-oxo-9-(pyridin-3-yl)-1,3,4,4a,5,6,6a,12,12a,12b-decahydro-2H,11H-naphtho[2,1-b]pyrano[3,4-e]pyran-6-yl 4-cyanobenzoate; Homo sapiens [Ohtawa 2013b]
- (3S,4aR,6S,6aS,12R,12aS,12bS)-4-[(acetyloxy)methyl]-12-hydroxy-4,6a,12b-trimethyl-11-oxo-3-(propanoyloxy)-9-(pyridin-3-yl)-1,3,4,4a,5,6,6a,12,12a,12b-decahydro-2H,11H-naphtho[2,1-b]pyrano[3,4-e]pyran-6-yl 4-cyanobenzoate; Homo sapiens [Ohtawa 2013b]
- (3S,4aR,6S,6aS,12R,12aS,12bS)-4-[(acetyloxy)methyl]-12-hydroxy-4,6a,12b-trimethyl-11-oxo-3-[(phenylacetyl)oxy]-9-(pyridin-3-yl)-1,3,4,4a,5,6,6a,12,12a,12b-decahydro-2H,11H-naphtho[2,1-b]pyrano[3,4-e]pyran-6-yl 4-cyanobenzoate; Homo sapiens [Ohtawa 2013b]
- (3S,4aR,6S,6aS,12R,12aS,12bS)-4-[(acetyloxy)methyl]-12-hydroxy-4,6a,12b-trimethyl-3-[(2-methylpropanoyl)oxy]-11-oxo-9-(pyridin-3-yl)-1,3,4,4a,5,6,6a,12,12a,12b-decahydro-2H,11H-naphtho[2,1-b]pyrano[3,4-e]pyran-6-yl 4-cyanobenzoate; Homo sapiens [Ohtawa 2013b]
- (3S,4aR,6S,6aS,12R,12aS,12bS)-6-(acetyloxy)-4-[(acetyloxy)methyl]-12-hydroxy-4,6a,12b-trimethyl-11-oxo-9-(pyridin-3-yl)-1,3,4,4a,5,6,6a,12,12a,12b-decahydro-2H,11H-naphtho[2,1-b]pyrano[3,4-e]pyran-3-yl 2-methylpropanoate; Homo sapiens [Ohtawa 2013b]
- (3S,4aR,6S,6aS,12R,12aS,12bS)-6-(acetyloxy)-4-[(acetyloxy)methyl]-12-hydroxy-4,6a,12b-trimethyl-11-oxo-9-(pyridin-3-yl)-1,3,4,4a,5,6,6a,12,12a,12b-decahydro-2H,11H-naphtho[2,1-b]pyrano[3,4-e]pyran-3-yl 3-phenylpropanoate; Homo sapiens [Ohtawa 2013b]
- (3S,4aR,6S,6aS,12R,12aS,12bS)-6-(acetyloxy)-4-[(acetyloxy)methyl]-12-hydroxy-4,6a,12b-trimethyl-11-oxo-9-(pyridin-3-yl)-1,3,4,4a,5,6,6a,12,12a,12b-decahydro-2H,11H-naphtho[2,1-b]pyrano[3,4-e]pyran-3-yl propanoate; Homo sapiens [Ohtawa 2013b]
- (3S,4R,4aS,6S,6aS,12R,12aR,12bR)-12,12b-dihydroxy-4,6a-dimethyl-4-[[(methylsulfonyl)oxy]methyl]-11-oxo-6-(pentanoyloxy)-9-pyridin-3-yl-1,3,4,4a,5,6,6a,12,12a,12b-decahydro-2H,11H-benzo[f]pyrano[4,3-b]chromen-3-yl benzoate (selective for isoform ACAT2); Chlorocebus aethiops [Ohshiro 2008]
- (3S,4R,4aS,6S,6aS,12R,12aR,12bR)-12,12b-dihydroxy-4,6a-dimethyl-4-[[(methylsulfonyl)oxy]methyl]-11-oxo-9-pyridin-3-yl-1,3,4,4a,5,6,6a,12,12a,12b-decahydro-2H,11H-benzo[f]pyrano[4,3-b]chromene-3,6-diyl dipentanoate (selective for isoform ACAT2); Chlorocebus aethiops [Ohshiro 2008]
- (3S,4R,4aS,6S,6aS,12R,12aR,12bR)-3-(acetyloxy)-4-[(acetyloxy)methyl]-12,12b-dihydroxy-4,6a-dimethyl-11-oxo-9-pyridin-3-yl-1,3,4,4a,5,6,6a,12,12a,12b-decahydro-2H,11H-benzo[f]pyrano[4,3-b]chromen-6-yl 3-methylbutanoate (selective for isoform ACAT2); Chlorocebus aethiops [Ohshiro 2008]
- (3S,4R,4aS,6S,6aS,12R,12aR,12bR)-4-[(acetyloxy)methyl]-12,12b-dihydroxy-4,6a-dimethyl-11-oxo-9-pyridin-3-yl-1,3,4,4a,5,6,6a,12,12a,12b-decahydro-2H,11H-benzo[f]pyrano[4,3-b]chromene-3,6-diyl diacetate (i.e. pyripyropene A,selective for isoform ACAT2); Chlorocebus aethiops [Ohshiro 2008]
- (3S,4R,4aS,6S,6aS,12R,12aR,12bR)-4-[(acetyloxy)methyl]-3-(butanoyloxy)-12,12b-dihydroxy-4,6a-dimethyl-11-oxo-9-pyridin-3-yl-1,3,4,4a,5,6,6a,12,12a,12b-decahydro-2H,11H-benzo[f]pyrano[4,3-b]chromen-6-yl hexanoate (selective for isoform ACAT2); Chlorocebus aethiops [Ohshiro 2008]
- (3S,4S)-3-[(1R,2R)-2-azido-1-hydroxybutyl]-3-bromo-4-phenyl-1-[(1S)-1-phenylethyl]azetidin-2-one (65% inhibition, reference standard lovastatin, literature data reference IC50 = 0.012 mM, 0.0168 mM when concurrently tested); Mammalia [Benfatti 2007]
- (3S,4S)-3-[(1S,2S)-2-azido-1-hydroxybutyl]-3-bromo-4-phenyl-1-[(1S)-1-phenylethyl]azetidin-2-one (60% inhibition, reference standard lovastatin, literature data reference IC50 = 0.012 mM, 0.0168 mM when concurrently tested); Mammalia [Benfatti 2007]
- (3S,4S,4aR,6S,6aS,12R,12aR,12bR)-3-(acetyloxy)-4-[(acetyloxy)methyl]-4,12,12b-trihydroxy-6a-methyl-11-oxo-9-pyridin-3-yl-1,3,4,4a,5,6,6a,12,12a,12b-decahydro-2H,11H-benzo[f]pyrano[4,3-b]chromen-6-yl (2E)-pent-2-enoate (selective for isoform ACAT2); Chlorocebus aethiops [Ohshiro 2008]
- (3S,5R,7R,8S)-7-ethyl-8-hydroxy-3,5-diphenyl-2-[(1S)-1-phenylethyl]-6-oxa-2-azaspiro[3.4]octan-1-one (0.01 mM, 27% inhibition); Oryctolagus cuniculus [Benfatti 2007]
- (3S,5S,7S,8R)-7-ethyl-8-hydroxy-3,5-diphenyl-2-[(1R)-1-phenylethyl]-6-oxa-2-azaspiro[3.4]octan-1-one (23% inhibition, reference standard lovastatin, literature data reference IC50 = 0.012 mM, 0.0168 mM when concurrently tested); Mammalia [Benfatti 2007]
- (4aR,4bS,6S,6aS,12R,12aR,12bR,14aS)-12,12b-dihydroxy-4a,6a-dimethyl-2-(1-methylethyl)-11-oxo-9-pyridin-3-yl-4,4a,4b,5,6,6a,12,12a,12b,13,14,14a-dodecahydro-11H-pyrano[4',3':2,3]chromeno[6,5-f][1,3]benzodioxin-6-yl pentanoate (selective for isoform ACAT2); Chlorocebus aethiops [Ohshiro 2008]
- (4aR,4bS,6S,6aS,12R,12aR,12bR,14aS)-12,12b-dihydroxy-4a,6a-dimethyl-2-(2-methylphenyl)-11-oxo-9-pyridin-3-yl-4,4a,4b,5,6,6a,12,12a,12b,13,14,14a-dodecahydro-11H-pyrano[4',3':2,3]chromeno[6,5-f][1,3]benzodioxin-6-yl pentanoate (selective for isoform ACAT2); Chlorocebus aethiops [Ohshiro 2008]
- (4aR,4bS,6S,6aS,12R,12aR,12bR,14aS)-12,12b-dihydroxy-4a,6a-dimethyl-2-(4-methylphenyl)-11-oxo-9-pyridin-3-yl-4,4a,4b,5,6,6a,12,12a,12b,13,14,14a-dodecahydro-11H-pyrano[4',3':2,3]chromeno[6,5-f][1,3]benzodioxin-6-yl pentanoate (selective for isoform ACAT2); Chlorocebus aethiops [Ohshiro 2008]
- (4aR,6S,6aS,12R,12aS,12bS)-3-(acetyloxy)-4-[(acetyloxy)methyl]-12-hydroxy-4,6a,12b-trimethyl-11-oxo-9-(pyridin-3-yl)-1,3,4,4a,5,6,6a,12,12a,12b-decahydro-2H,11H-naphtho[2,1-b]pyrano[3,4-e]pyran-6-yl 2,2-difluoro-2H-1,3-benzodioxole-5-carboxylate; Homo sapiens [Ohtawa 2013a]
- (4aR,6S,6aS,12R,12aS,12bS)-3-(acetyloxy)-4-[(acetyloxy)methyl]-12-hydroxy-4,6a,12b-trimethyl-11-oxo-9-(pyridin-3-yl)-1,3,4,4a,5,6,6a,12,12a,12b-decahydro-2H,11H-naphtho[2,1-b]pyrano[3,4-e]pyran-6-yl 4-(1-benzothiophen-2-yl)benzoate; Homo sapiens [Ohtawa 2013a]
- (4aR,6S,6aS,12R,12aS,12bS)-3-(acetyloxy)-4-[(acetyloxy)methyl]-12-hydroxy-4,6a,12b-trimethyl-11-oxo-9-(pyridin-3-yl)-1,3,4,4a,5,6,6a,12,12a,12b-decahydro-2H,11H-naphtho[2,1-b]pyrano[3,4-e]pyran-6-yl 4-methylbenzoate; Homo sapiens [Ohtawa 2013a]
- (4aR,6S,6aS,12R,12aS,12bS)-3-(acetyloxy)-4-[(acetyloxy)methyl]-12-hydroxy-4,6a,12b-trimethyl-11-oxo-9-(pyridin-3-yl)-1,3,4,4a,5,6,6a,12,12a,12b-decahydro-2H,11H-naphtho[2,1-b]pyrano[3,4-e]pyran-6-yl 5,8-dihydronaphthalene-2-carboxylate; Homo sapiens [Ohtawa 2013a]
- (4aR,6S,6aS,12R,12aS,12bS)-3-(acetyloxy)-4-[(acetyloxy)methyl]-12-hydroxy-4,6a,12b-trimethyl-11-oxo-9-(pyridin-3-yl)-1,3,4,4a,5,6,6a,12,12a,12b-decahydro-2H,11H-naphtho[2,1-b]pyrano[3,4-e]pyran-6-yl [1,1'-biphenyl]-4-carboxylate; Homo sapiens [Ohtawa 2013a]
- (4aR,6S,6aS,12R,12aS,12bS)-3-(acetyloxy)-4-[(acetyloxy)methyl]-12-hydroxy-4,6a,12b-trimethyl-11-oxo-9-(pyridin-3-yl)-1,3,4,4a,5,6,6a,12,12a,12b-decahydro-2H,11H-naphtho[2,1-b]pyrano[3,4-e]pyran-6-yl benzoate; Homo sapiens [Ohtawa 2013a]
- (4aR,6S,6aS,12R,12aS,12bS)-3-(acetyloxy)-4-[(acetyloxy)methyl]-12-hydroxy-4,6a,12b-trimethyl-11-oxo-9-(pyridin-3-yl)-1,3,4,4a,5,6,6a,12,12a,12b-decahydro-2H,11H-naphtho[2,1-b]pyrano[3,4-e]pyran-6-yl naphthalene-1-carboxylate; Homo sapiens [Ohtawa 2013a]
- (4S)-3-[(1R,2S)-2-azido-1-hydroxybutyl]-3-[(R)-hydroxy(phenyl)methyl]-4-phenyl-1-[(1S)-1-phenylethyl]azetidin-2-one (0.01 mM, 87% inhibition); Oryctolagus cuniculus [Benfatti 2007]
- (4S)-3-[(1R,2S)-2-azido-1-hydroxybutyl]-3-[(S)-hydroxy(phenyl)methyl]-4-phenyl-1-[(1S)-1-phenylethyl]azetidin-2-one (87% inhibition, reference standard lovastatin, literature data reference IC50 = 0.012 mM, 0.0168 mM when concurrently tested); Mammalia [Benfatti 2007]
- (4S)-3-[(1S,2R)-2-azido-1-hydroxybutyl]-3-[(R)-hydroxy(phenyl)methyl]-4-phenyl-1-[(1S)-1-phenylethyl]azetidin-2-one (79% inhibition, reference standard lovastatin, literature data reference IC50 = 0.012 mM, 0.0168 mM when concurrently tested); Mammalia [Benfatti 2007]
- (4S)-3-[(1S,2R)-2-azido-1-hydroxybutyl]-3-[(S)-hydroxy(phenyl)methyl]-4-phenyl-1-[(1S)-1-phenylethyl]azetidin-2-one (0.01 mM, 79% inhibition); Oryctolagus cuniculus [Benfatti 2007]
- (4Z,7Z,10Z,13Z,16Z,19Z)-docosa-4,7,10,13,16,19-hexaenoic acid; Homo sapiens [Antalis 2009]
- (6R,9S,13S)-3-benzyl-9-(diphenylmethyl)-6-methyl-13-[(1S)-1-methylpentyl]-1-oxa-4,7,10-triazacyclotridecane-2,5,8,11-tetrone (inhibition of both isoforms ACAT1 and ACAT2; inhibition of both isoforms ACAT1 and ACAT2); Chlorocebus aethiops [Ohshiro 2009]
- (6S,9S,13R)-9-(2-chlorobenzyl)-6-methyl-3-[(1S)-1-methylpropyl]-13-pentyl-1-oxa-4,7,10-triazacyclotridecane-2,5,8,11-tetrone (selective inhibition of isoform ACAT1); Chlorocebus aethiops [Ohshiro 2009]
- (6S,9S,13S)-6-methyl-13-[(1S)-1-methylnonyl]-3-[(1S)-1-methylpropyl]-9-(naphthalen-2-ylmethyl)-1-oxa-4,7,10-triazacyclotridecane-2,5,8,11-tetrone (selective inhibition of isoform ACAT2); Chlorocebus aethiops [Ohshiro 2009]
- (6S,9S,13S)-6-methyl-9-(4-methylbenzyl)-13-[(1S)-1-methylbutyl]-3-[(1S)-1-methylpropyl]-1-oxa-4,7,10-triazacyclotridecane-2,5,8,11-tetrone (selective inhibition of isoform ACAT1); Chlorocebus aethiops [Ohshiro 2009]
- (6S,9S,13S)-9-(3-chlorobenzyl)-6-methyl-13-[(1S)-1-methylbutyl]-3-[(1S)-1-methylpropyl]-1-oxa-4,7,10-triazacyclotridecane-2,5,8,11-tetrone (selective inhibition of isoform ACAT1); Chlorocebus aethiops [Ohshiro 2009]
- (6S,9S,13S)-9-(diphenylmethyl)-6-methyl-13-[(1S)-1-methylpentyl]-3-[(1R)-1-methylpropyl]-1-oxa-4,7,10-triazacyclotridecane-2,5,8,11-tetrone (selective inhibition of isoform ACAT2); Chlorocebus aethiops [Ohshiro 2009]
- (6S,9S,13S)-9-(diphenylmethyl)-6-methyl-13-[(1S)-1-methylpentyl]-3-[(1S)-1-methylpropyl]-1-oxa-4,7,10-triazacyclotridecane-2,5,8,11-tetrone (selective inhibition of isoform ACAT2); Chlorocebus aethiops [Ohshiro 2009]
- (S)-2',3',5'-trimethyl-4'-hydroxy-alpha-dodecylthio-alpha-phenylacetanilide (i.e. F12511, may have direct antiatherosclerotic effects on the cells of the vascular wall); Bos taurus [Zamorano-Leon 2006]
- (S)-7-dimethylamino-N-(4-hydroxy-2,3,5-trimethylphenyl)-2-isobutyryl-1,2,3,4-tetrahydroisoquinoline-3-carboxamide (shows about 16fold stronger anti-foam cell formation activity, 3fold stronger hepatic ACAT inhibitory activity, similar anti-low density lipoprotein (LDL) oxidative activity and 2fold more potent protective activity against macrophage cell death by oxidative stress in comparison with Pactimibe); Oryctolagus cuniculus [Ohta 2010]
- (S)-N-(2,6-diisopropylphenyl)-2-octanoyl-1,2,3,4-tetrahydroisoquinoline-3-carboxamide (ratio IC50 of pactimibe/IC50 of test compound: 2.2); Oryctolagus cuniculus [Ohta 2010]
- (S)-N-(4-amino-2,6-diisopropylphenyl)-2-octanoyl-1,2,3,4-tetrahydroisoquinoline-3-carboxamide hydrochloride (ratio IC50 of pactimibe/IC50 of test compound: 0.96); Oryctolagus cuniculus [Ohta 2010]
- (S)-N-(4-hydroxy-2,3,5-trimethylphenyl)-2-octanoyl-1,2,3,4-tetrahydroisoquinoline-3-carboxamide (ratio IC50 of pactimibe/IC50 of test compound: 10); Oryctolagus cuniculus [Ohta 2010]
- (Z)-17(20)-dehydrocholesterol (inhibits esterification of endogenous cholesterol); Rattus norvegicus [Billheimer 1985]
- 1-(2,6-diisopropyl-phenyl)-3-[4-(4'-nitrophenylthio)phenyl] urea (VULM 1457); Mesocricetus auratus [Vojtassakova 2007]
- 1-(3,6-dimethylpyrazin-2-yl)-4-(5-phenylpyridazin-3-yl)-1,4-diazepane (0.1 mg/ml, 62% inhibition); Rattus norvegicus [Gelain 2006]
- 1-[1-butyl-4-(3-methoxyphenyl)-2-oxo-1,2,4a,8a-tetrahydro-1,8-naphthyridin-3-yl]-3-{4-[(ethylamino)methyl]-2,6-bis(1-methylethyl)phenyl}urea (IC50: 680 nM); Rattus norvegicus [Ban 2006]
- 1-[2,4-bis(1-methylethyl)pyridin-3-yl]-3-[1-butyl-4-(3-methoxyphenyl)-2-oxo-1,2,4a,8a-tetrahydro-1,8-naphthyridin-3-yl]urea (IC50: 5.4 nM); Rattus norvegicus [Ban 2006]
- 1-[3-amino-2,6-bis(1-methylethyl)phenyl]-3-{1-butyl-4-[3-(3-hydroxypropoxy)phenyl]-2-oxo-1,2,4a,8a-tetrahydro-1,8-naphthyridin-3-yl}urea (IC50: 43 nM); Rattus norvegicus [Ban 2006]
- 1-[4-(aminomethyl)-2,6-bis(1-methylethyl)phenyl]-3-[1-butyl-4-(3-methoxyphenyl)-2-oxo-1,2,4a,8a-tetrahydro-1,8-naphthyridin-3-yl]urea (IC50: 382 nM); Rattus norvegicus [Ban 2006]
- 1-[4-amino-2,6-bis(1-methylethyl)phenyl]-3-(1-butyl-4-{3-[3-(ethylamino)propoxy]phenyl}-2-oxo-1,2,4a,8a-tetrahydro-1,8-naphthyridin-3-yl)urea (IC50: 452 nM); Rattus norvegicus [Ban 2006]
- 1-[4-amino-2,6-bis(1-methylethyl)phenyl]-3-{1-butyl-2-oxo-4-[3-(3-piperidin-1-ylpropoxy)phenyl]-1,2,4a,8a-tetrahydro-1,8-naphthyridin-3-yl}urea (IC50: 540 nM); Rattus norvegicus [Ban 2006]
- 1-[4-amino-2,6-bis(1-methylethyl)phenyl]-3-{1-butyl-2-oxo-4-[3-(3-pyrrolidin-1-ylpropoxy)phenyl]-1,2,4a,8a-tetrahydro-1,8-naphthyridin-3-yl}urea (IC50: 427 nM); Rattus norvegicus [Ban 2006]
- 1-[4-amino-2,6-bis(1-methylethyl)phenyl]-3-{1-butyl-4-[3-(3-hydroxypropoxy)phenyl]-2-oxo-1,2,4a,8a-tetrahydro-1,8-naphthyridin-3-yl}urea (i.e. SMP-797, possessing a potent ACAT inhibitory activity and significantly enhanced aqueous solubility under acidic conditions. The compound is a promising agent for oral treatment of hypercholesterolemia.IC50: 21 nM); Rattus norvegicus [Ban 2006]
- 1-[4-amino-2,6-bis(1-methylethyl)phenyl]-3-{1-butyl-4-[3-(4-hydroxybutoxy)phenyl]-2-oxo-1,2,4a,8a-tetrahydro-1,8-naphthyridin-3-yl}urea (IC50: 61 nM); Rattus norvegicus [Ban 2006]
- 1-[4-amino-2,6-di(propan-2-yl)phenyl]-3-({1-[2-(3-hydroxypropoxy)phenyl]-4-(3-methoxyphenyl)piperidin-4-yl}methyl)urea; Rattus norvegicus [Asano 2009b]
- 1-[4-amino-2,6-di(propan-2-yl)phenyl]-3-{[1-(2-butoxyphenyl)-4-(3-methoxyphenyl)piperidin-4-yl]methyl}urea; Rattus norvegicus [Asano 2009b]
- 1-[4-amino-2,6-di(propan-2-yl)phenyl]-3-{[1-(2-butoxyphenyl)-4-(3-methoxyphenyl)piperidin-4-yl]methyl}urea (poor solubility); Rattus norvegicus [Asano 2009a]
- 17alpha-hydroxyprogesterone; Homo sapiens [Simpson 1980]
- 2,3,6,8-tetramethoxy-5-(piperidin-1-ylsulfonyl)-1,4-dihydro-9H-xanthen-9-one (10 microgram/ml, 10.53% inhibition); Homo sapiens [Hu 2010]
- 2,3,6,8-tetramethoxy-5-[(4-phenyl-3,6-dihydropyridin-1(2H)-yl)sulfonyl]-1,4-dihydro-9H-xanthen-9-one (10 microgram/ml, 51.34% inhibition); Homo sapiens [Hu 2010]
- 2,3,6,8-tetramethoxy-5-{[4-(3-methylphenyl)piperazin-1-yl]sulfonyl}-1,4-dihydro-9H-xanthen-9-one (10 microgram/ml, 64.8% inhibition); Homo sapiens [Hu 2010]
- 2,3,6,8-tetramethoxy-5-{[4-(4-methoxyphenyl)piperazin-1-yl]sulfonyl}-1,4-dihydro-9H-xanthen-9-one (10 microgram/ml, 36.92% inhibition); Homo sapiens [Hu 2010]
- 2,3,6,8-tetramethoxy-5-{[4-(pyridin-2-yl)piperazin-1-yl]sulfonyl}-1,4-dihydro-9H-xanthen-9-one (10 microgram/ml, 43.56% inhibition); Homo sapiens [Hu 2010]
- 2,3,6,8-tetramethoxy-9-oxo-N-(2-phenylpropyl)-4,9-dihydro-1H-xanthene-5-sulfonamide (10 microgram/ml, 10.78% inhibition); Homo sapiens [Hu 2010]
- 2,3,6,8-tetramethoxy-N-(naphthalen-2-ylmethyl)-9-oxo-4,9-dihydro-1H-xanthene-5-sulfonamide (10 microgram/ml, 25% inhibition); Homo sapiens [Hu 2010]
- 2-[(2E,6Z,8E,10E)-dodeca-2,6,8,10-tetraenoylamino]-1,1-dimethylethyl acetate (IC50: 0.0281 mM; IC50: 0.0875 mM); Homo sapiens [Park 2007]
- 2-[(5aR,6R,8R,9aR,10R)-6-(acetyloxy)-10-hydroxy-5a-methyl-1-oxo-3-(pyridin-3-yl)-6,7,8,9,9a,10-hexahydro-1H,5aH-pyrano[4,3-b][1]benzopyran-8-yl]-2-methylpropane-1,3-diyl diacetate; Homo sapiens [Zhan 2015]
- 2-[(5aR,6R,8R,9aR,10S)-6-(acetyloxy)-10-hydroxy-5a-methyl-1-oxo-3-(pyridin-3-yl)-6,7,8,9,9a,10-hexahydro-1H,5aH-pyrano[4,3-b][1]benzopyran-8-yl]-2-methylpropane-1,3-diyl diacetate; Homo sapiens [Zhan 2015]
- 2-[(5aS,6S,8S,9aS)-6-(acetyloxy)-10-hydroxy-5a-methyl-1-oxo-3-(pyridin-3-yl)-6,7,8,9,9a,10-hexahydro-1H,5aH-pyrano[4,3-b][1]benzopyran-8-yl]-2-methylpropane-1,3-diyl diacetate; Homo sapiens [Zhan 2015]
- 2-[(5aS,6S,8S,9aS,10R)-6-(acetyloxy)-10-hydroxy-5a-methyl-1-oxo-3-(pyridin-3-yl)-6,7,8,9,9a,10-hexahydro-1H,5aH-pyrano[4,3-b][1]benzopyran-8-yl]-2-methylpropane-1,3-diyl diacetate; Homo sapiens [Zhan 2015]
- 2-[(5aS,6S,8S,9aS,10S)-6-(acetyloxy)-10-hydroxy-5a-methyl-1-oxo-3-(pyridin-3-yl)-6,7,8,9,9a,10-hexahydro-1H,5aH-pyrano[4,3-b][1]benzopyran-8-yl]-2-methylpropane-1,3-diyl diacetate; Homo sapiens [Zhan 2015]
- 2-[4-[2-(benzimidazol-2-ylthio)ethyl]piperazin-1-yl]-N-[2,4-bis(methylthio)-6-methyl-3-pyridyl]acetamide (K-604); Homo sapiens [Ikenoya 2007]
- 20-Methylcholesterol (inhibits esterification of endogenous cholesterol); Rattus norvegicus [Billheimer 1985]
- 20alpha-hydroxypregn-4-en-3-one; Oryctolagus cuniculus [Chang 1983]
- 2alpha,3beta,23-trihydroxyolean-12-en-28-oic acid (arjunolic acid, at 0.1 mg/ml, 60.8% inhibition of isoform ACAT1, 5.3% inhibition of isoform ACAT2); Homo sapiens [Kim 2005]
- 2alpha,3beta-dihydroxyolean-12-en-28-oic acid (maslinic acid, at 0.1 mg/ml, 46.2% inhibition of isoform ACAT1, 17.3% inhibition of isoform ACAT2); Homo sapiens [Kim 2005]
- 2alpha,3beta-dihydroxyurs-12-en-28-oic acid (corosolic acid, at 0.1 mg/ml, 46.7% inhibition of isoform ACAT1, 3% inhibition of isoform ACAT2); Homo sapiens [Kim 2005]
- 3-(2,4-difluorophenyl)-1-[5-[(5,6-diphenylpyridazin-3-yl)amino]pentyl]-1-heptylurea (0.05 mg/ml, 87% inhibition); Rattus norvegicus [Gelain 2005]
- 3-(2,4-difluorophenyl)-1-[5-[(5,6-diphenylpyridazin-3-yl)sulfanyl]pentyl]-1-heptylurea (0.05 mg/ml, 75% inhibition); Rattus norvegicus [Gelain 2005]
- 3-(2,4-difluorophenyl)-1-[5-[(5,6-diphenylpyridazin-3-yl)sulfinyl]pentyl]-1-heptylurea (0.05 mg/ml, 65% inhibition); Rattus norvegicus [Gelain 2005]
- 3-(2,4-difluorophenyl)-1-[5-[(5,6-diphenylpyridazin-3-yl)sulfonyl]pentyl]-1-heptylurea (0.05 mg/ml, 70% inhibition); Rattus norvegicus [Gelain 2005]
- 3-(2,4-difluorophenyl)-1-heptyl-1-[5-[(5-phenylpyridazin-3-yl)amino]pentyl]urea (0.05 mg/ml, 46% inhibition); Rattus norvegicus [Gelain 2005]
- 3-(2,4-difluorophenyl)-1-heptyl-1-[5-[(5-phenylpyridazin-3-yl)sulfanyl]pentyl]urea (0.05 mg/ml, 75% inhibition); Rattus norvegicus [Gelain 2005]
- 3-(2,4-difluorophenyl)-1-heptyl-1-[5-[(5-phenylpyridazin-3-yl)sulfinyl]pentyl]urea (0.05 mg/ml, 62% inhibition); Rattus norvegicus [Gelain 2005]
- 3-(2,4-difluorophenyl)-1-heptyl-1-[5-[(5-phenylpyridazin-3-yl)sulfonyl]pentyl]urea (0.05 mg/ml, 67% inhibition); Rattus norvegicus [Gelain 2005]
- 3-(2,4-difluorophenyl)-1-heptyl-1-[5-[(6-phenylpyridazin-3-yl)amino]pentyl]urea (0.05 mg/ml, 89% inhibition); Rattus norvegicus [Gelain 2005]
- 3-(2,4-difluorophenyl)-1-heptyl-1-[5-[(6-phenylpyridazin-3-yl)sulfinyl]pentyl]urea (0.05 mg/ml, 55% inhibition); Rattus norvegicus [Gelain 2005]
- 3-(2,4-difluorophenyl)-1-heptyl-1-[5-[(6-phenylpyridazin-3-yl)sulfonyl]pentyl]urea (0.05 mg/ml, 43% inhibition); Rattus norvegicus [Gelain 2005]
- 3-(2,4-difluorophenyl)-1-octyl-1-[5-[(6-phenylpyridazin-3-yl)sulfanyl]pentyl]urea (0.05 mg/ml, 44% inhibition); Rattus norvegicus [Gelain 2005]
- 3-[4-(3,6-dimethylpyrazin-2-yl)piperazin-1-yl]-5-phenylpyridazine (0.1 mg/ml, 57% inhibition); Rattus norvegicus [Gelain 2006]
- 3beta,23-dihydroxyurs-12-en-28-oic acid (23-hydroxyursolic acid, at 0.1 mg/ml, 41.5% inhibition of isoform ACAT1, 22.2% inhibition of isoform ACAT2); Homo sapiens [Kim 2005]
- 3beta-hydroxylup-20(29)-en-28-oic acid; Homo sapiens [Lee 2008]
- 3beta-hydroxyolean-12-en-28-oic acid (oleanoic acid, at 0.1 mg/ml, 22.6% inhibition of isoform ACAT1, 10.2% inhibition of isoform ACAT2); Homo sapiens [Kim 2005]
- 3beta-hydroxyurs-12-en-28-al (ursolic aldehyde, at 0.1 mg/ml, 21.8% inhibition of isoform ACAT1, 13% inhibition of isoform ACAT2); Homo sapiens [Kim 2005]
- 3beta-hydroxyurs-12-en-28-oic acid (ursolic acid, at 0.1 mg/ml, 23.1% inhibition of isoform ACAT1, 16.7% inhibition of isoform ACAT2); Homo sapiens [Kim 2005]
- 5,5'-dibutoxy-2,2'-bifuran; Homo sapiens [Song 2008]
- 5,5'-dithiobis-(2-nitrobenzoate) 50% inhibition of ACAT1 at 0.01 mM; Homo sapiens [Lu 2002]
- 5-(1-butoxy-2-{4-[(2S,3R,4S,5R)-5-(3,4-dimethoxyphenyl)-3,4-dimethyltetrahydrofuran-2-yl]-2-methoxyphenoxy}propyl)-1,3-benzodioxole (0.125 mM, 28% inhibition; IC50: 0.017 mM); Homo sapiens [Jeong 2005]
- 5-(2-{4-[(2S,3R,4S,5R)-5-(3,4-dimethoxyphenyl)-3,4-dimethyltetrahydrofuran-2-yl]-2-methoxyphenoxy}-1-ethoxypropyl)-1,3-benzodioxole (0.125 mM, 29% inhibition; IC50: 0.031 mM); Homo sapiens [Jeong 2005]
- 5-(2-{4-[(2S,3R,4S,5R)-5-(3,4-dimethoxyphenyl)-3,4-dimethyltetrahydrofuran-2-yl]-2-methoxyphenoxy}-1-methoxypropyl)-1,3-benzodioxole (0.125 mM, 45% inhibition; IC50: 0.035 mM); Homo sapiens [Jeong 2005]
- 5-(2-{4-[(2S,3R,4S,5R)-5-(3,4-dimethoxyphenyl)-3,4-dimethyltetrahydrofuran-2-yl]-2-methoxyphenoxy}-1-propoxypropyl)-1,3-benzodioxole (0.125 mM, 33% inhibition; IC50: 0.014 mM); Homo sapiens [Jeong 2005]
- 5-[(4-aminopiperazin-1-yl)sulfonyl]-2,3,6,8-tetramethoxy-1,4-dihydro-9H-xanthen-9-one (10 microgram/ml, 14.5% inhibition); Homo sapiens [Hu 2010]
- 5-[2-{4-[(2S,3R,4S,5R)-5-(3,4-dimethoxyphenyl)-3,4-dimethyltetrahydrofuran-2-yl]-2-methoxyphenoxy}-1-(heptyloxy)propyl]-1,3-benzodioxole (0.125 mM, 26% inhibition; IC50: 0.05 mM); Homo sapiens [Jeong 2005]
- 5-[2-{4-[(2S,3R,4S,5R)-5-(3,4-dimethoxyphenyl)-3,4-dimethyltetrahydrofuran-2-yl]-2-methoxyphenoxy}-1-(hexyloxy)propyl]-1,3-benzodioxole (0.125 mM, 33% inhibition; IC50: 0.034 mM); Homo sapiens [Jeong 2005]
- 5-[2-{4-[(2S,3R,4S,5R)-5-(3,4-dimethoxyphenyl)-3,4-dimethyltetrahydrofuran-2-yl]-2-methoxyphenoxy}-1-(nonyloxy)propyl]-1,3-benzodioxole (0.125 mM, 10% inhibition; 0.125 mM, 25% inhibition); Homo sapiens [Jeong 2005]
- 5-[2-{4-[(2S,3R,4S,5R)-5-(3,4-dimethoxyphenyl)-3,4-dimethyltetrahydrofuran-2-yl]-2-methoxyphenoxy}-1-(octyloxy)propyl]-1,3-benzodioxole (0.125 mM: 19% inhibition; 0.125 mM: 44% inhibition); Homo sapiens [Jeong 2005]
- 5-[2-{4-[(2S,3R,4S,5R)-5-(3,4-dimethoxyphenyl)-3,4-dimethyltetrahydrofuran-2-yl]-2-methoxyphenoxy}-1-(pentyloxy)propyl]-1,3-benzodioxole (0.125 mM, 33% inhibition; IC50: 0.02 mM); Homo sapiens [Jeong 2005]
- 5-{[(2R,6S)-2,6-dimethylmorpholin-4-yl]sulfonyl}-2,3,6,8-tetramethoxy-1,4-dihydro-9H-xanthen-9-one (10 microgram/ml, 8.84% inhibition); Homo sapiens [Hu 2010]
- 5-{[3-(dimethylamino)pyrrolidin-1-yl]sulfonyl}-2,3,6,8-tetramethoxy-1,4-dihydro-9H-xanthen-9-one (10 microgram/ml, 20.96% inhibition); Homo sapiens [Hu 2010]
- 5alpha,8alpha-epidioxy-24(R)-methylcholesta-6,22-diene-3beta-ol; Homo sapiens [Lee 2008]
- 5alpha-Cholest-8(14)-en-3beta-ol-15-one (inhibits the esterification of cholesterol); Rattus norvegicus [Miller 1987]
- 5alpha-dihydroprogesterone; Homo sapiens [Simpson 1980]
- 5alpha-dihydroprogesterone (inhibits esterification of endogenous cholesterol); Homo sapiens [Billheimer 1985]
- 9-(benzo[d]oxazol-2-ylthio)-N-(2,6-diisopropylphenyl)-nonanamide inhibitor obtained by combination of weak inhibitors N-(2,6-diisopropylphenyl)and 2-(methylthio)benzo[d]oxazole. At doses of 1 and 3 mg/kg, compound significantly decreases the lipid-accumulation areas in the aortic arch to 74 and 69%, respectively without reducing the plasma total cholesterol level in high fat- and cholesterol-fed F1B hamsters; Oryctolagus cuniculus [Shibuya 2018]
- [(3S,4aR,6S,6aS,12R,12aS,12bS)-3,6-bis(acetyloxy)-12-hydroxy-4,6a,12b-trimethyl-11-oxo-9-(pyridin-3-yl)-1,3,4,4a,5,6,6a,12,12a,12b-decahydro-2H,11H-naphtho[2,1-b]pyrano[3,4-e]pyran-4-yl]methyl 2-methylpropanoate; Homo sapiens [Ohtawa 2013b]
- [(3S,4aR,6S,6aS,12R,12aS,12bS)-3,6-bis(acetyloxy)-12-hydroxy-4,6a,12b-trimethyl-11-oxo-9-(pyridin-3-yl)-1,3,4,4a,5,6,6a,12,12a,12b-decahydro-2H,11H-naphtho[2,1-b]pyrano[3,4-e]pyran-4-yl]methyl 3-phenylpropanoate; Homo sapiens [Ohtawa 2013b]
- [(3S,4aR,6S,6aS,12R,12aS,12bS)-3,6-bis(acetyloxy)-12-hydroxy-4,6a,12b-trimethyl-11-oxo-9-(pyridin-3-yl)-1,3,4,4a,5,6,6a,12,12a,12b-decahydro-2H,11H-naphtho[2,1-b]pyrano[3,4-e]pyran-4-yl]methyl propanoate; Homo sapiens [Ohtawa 2013b]
- [4-(2-(3-[(naphthalene-2-carbonyl)-amino]-phenyl)-imidazo[1,2-a]pyridin-6-yl)-phenoxy]-acetic acid (15% inhibition at 0.025 mg/ml); Homo sapiens [Jin 2009]
- [4-(2-(3-[(naphthalene-2-carbonyl)-amino]-phenyl)-imidazo[1,2-a]pyridin-6-yl)-phenoxy]-acetic acid ethyl ester (8.7% inhibition at 0.025 mg/ml); Homo sapiens [Jin 2009]
- [7-(2,2-dimethylpropanamido)-4,6-dimethyl-1-octylindolin-5-yl]acetic acid hemisulfate (pactimibe sulfate); Oryctolagus cuniculus [Takahashi 2008]
- Acetic anhydride (2 distinct tissue types with difference in reactivity, the inhibitor appears to modify a histidine residue); Oryctolagus cuniculus [Kinnunen 1988, Chang 1997]
- acetone; Rattus norvegicus [Billheimer 1985]
- acetone (30-50% inhibition at a final concentration of 1% v/v, inhibition prevented by the addition of cholesterol to the solvent); Rattus norvegicus [Erickson 1980]

Enzyme: EC 2.3.1.26: sterol O-acyltransferase.

References:
[Billheimer 1985] Billheimer, J.T. Cholesterol acyltransferase (1985), Methods Enzymol., 111, 286-293.
[Chang 1983] Chang, T.Y.; Doolittle, G.M. Acyl coenzyme A:cholesterol O-acyltransferase (1983), The Enzymes, 3rd Ed. (Boyer, P. D. , ed. ), 16, 523-539.
[Simpson 1980] Simpson, E.R.; Burkhart, M.F. Acyl CoA:cholesterol acyl transferase activity in human placental microsomes: inhibition by progesterone (1980), Arch. Biochem. Biophys., 200, 79-85.
[Miller 1987] Miller, L.R.; Needleman, D.H.; Brabson, J.S.; Wang, K.S.; Schroepfer, G.J. 5alpha-Cholest-8(14)-en-3beta-ol-15-one. A competitive substrate for acyl coenzyme A: cholesterol acyl transferase (1987), Biochem. Biophys. Res. Commun., 148, 934-940.
[Kinnunen 1988] Kinnunen, P.M.; DeMichele, A.; Lange, L.G. Chemical modification of acyl-CoA:cholesterol O-acyltransferase. 1. Identification of acyl-CoA:cholesterol O-acyltransferase subtypes by differential diethyl pyrocarbonate sensitivity (1988), Biochemistry, 27, 7344-7350.
[Erickson 1980] Erickson, S.K.; Shrewsbury, M.A.; Brooks, C.; Meyer, D.J. Rat liver acyl-coenzyme A:cholesterol acyltransferase: its regulation in vivo and some of its properties in vitro (1980), J. Lipid Res., 21, 930-941.
[Chang 1997] Chang, T.Y.; Chang, C.C.Y.; Cheng, D. Acyl-coenzyme A:cholesterol acyltransferase (1997), Annu. Rev. Biochem., 66, 613-638.
[Lu 2002] Lu, X.; Lin, S.; Chang, C.C.Y.; Chang, T. Mutant acyl-coenzyme A: cholesterol acyltransferase 1 devoid of cysteine residues remains catalytically active (2002), J. Biol. Chem., 277, 711-718.
[Kim 2005] Kim, D.H.; Han, K.M.; Chung, I.S.; Kim, D.K.; Kim, S.H.; Kwon, B.M.; Jeong, T.S.; Park, M.H.; Ahn, E.M.; Baek, N.I. Triterpenoids from the flower of Campsis grandiflora K. Schum. as human acyl-CoA: cholesterol acyltransferase inhibitors (2005), Arch. Pharm. Res., 28, 550-556.
[Gelain 2006] Gelain, A.; Barlocco, D.; Kwon, B.M.; Jeong, T.S.; Im, K.R.; Legnani, L.; Toma, L. 3-Heptylamino-5-phenylpyridazine derivatives as analogues of acyl-CoA: cholesterol acyltransferase inhibitors containing the N-heptyl-N-arylureidic moiety (2006), Arch. Pharm., 339, 645-651.
[Park 2007] Park, Y.D.; Lee, W.S.; An, S.; Jeong, T.S. Human acyl-CoA: cholesterol acyltransferase inhibitory activities of aliphatic acid amides from Zanthoxylum piperitum DC (2007), Biol. Pharm. Bull., 30, 205-207.
[Jeong 2005] Jeong, T.; Kim, K.S.; Yu, H.; Kim, M.J.; Cho, K.; Choi, Y.; Kim, H.; Park, H.; Lee, W.S. Saucerneol B derivatives as human acyl-CoA: cholesterol acyltransferase inhibitors (2005), Bioorg. Med. Chem. Lett., 15, 385-388.
[Ban 2006] Ban, H.; Muraoka, M.; Ioriya, K.; Ohashi, N. Synthesis and biological activity of novel 4-phenyl-1,8-naphthyridin-2(1H)-on-3-yl ureas: potent acyl-CoA:cholesterol acyltransferase inhibitor with improved aqueous solubility (2006), Bioorg. Med. Chem. Lett., 16, 44-48.
[Benfatti 2007] Benfatti, F.; Cardillo, G.; Gentilucci, L.; Tolomelli, A. Synthesis and biological evaluation of unprecedented classes of spiro-beta-lactams and azido-beta-lactams as acyl-CoA:cholesterol acyltransferase inhibitors (2007), Bioorg. Med. Chem. Lett., 17, 1946-1950.
[Zamorano-Leon 2006] Zamorano-Leon, J.J.; Fernandez-Sanchez, R.; Lopez Farre, A.J.; Lapuente-Tiana, L.; Alonso-Orgaz, S.; Sacristan, D.; Junquera, D.; Delhon, A.; Conesa, A.; Mateos-Caceres, P.J.; Macaya, C. Direct effect of F12511, a systemic inhibitor of acyl-CoA cholesterol acyltransferase on bovine aortic endothelial cells (2006), J. Cardiovasc. Pharmacol., 48, 128-134.
[Gelain 2005] Gelain, A.; Bettinelli, I.; Barlocco, D.; Kwon, B.M.; Jeong, T.S.; Cho, K.H.; Toma, L. Mono- or diphenylpyridazines connected to N-(2,4-difluorophenyl)-N-heptylurea as acyl-CoA:cholesterol acyltransferase inhibitors (2005), J. Med. Chem., 48, 7708-7713.
[Song 2008] Song, M.C.; Yang, H.J.; Jeong, T.S.; Kim, K.T.; Baek, N.I. Heterocyclic compounds from Chrysanthemum coronarium L. and their inhibitory activity on hACAT-1, hACAT-2, and LDL-oxidation (2008), Arch. Pharm. Res., 31, 573-578.
[Ikenoya 2007] Ikenoya, M.; Yoshinaka, Y.; Kobayashi, H.; Kawamine, K.; Shibuya, K.; Sato, F.; Sawanobori, K.; Watanabe, T.; Miyazaki, A. A selective ACAT-1 inhibitor, K-604, suppresses fatty streak lesions in fat-fed hamsters without affecting plasma cholesterol levels (2007), Atherosclerosis, 191, 290-297.
[Lee 2008] Lee, J.H.; Ryu, Y.B.; Lee, B.W.; Kim, J.H.; Lee, W.S.; Park, Y.; Jeong, T.; Park, K.H. Human acyl-CoA:cholesterol acyltransferase (hACAT) inhibitory activities of triterpenoids from roots of Glycine max (L.) merr (2008), Bull. Korean Chem. Soc., 29, 615-619.
[Vojtassakova 2007] Vojtassakova, E.; Synekova, M.; Tazka, D.; Matyas, S.; Hozova, R.; Sadlonova, I.; Svec, P. Effect of VULM 1457, an ACAT inhibitor, on serum lipid levels and on real time red blood cell flow in diabetic and non-diabetic hamsters fed high cholesterol-lipid diet (2007), Gen. Physiol. Biophys., 26, 254-259.
[Takahashi 2008] Takahashi, K.; Kasai, M.; Ohta, M.; Shoji, Y.; Kunishiro, K.; Kanda, M.; Kurahashi, K.; Shirahase, H. Novel indoline-based acyl-CoA:cholesterol acyltransferase inhibitor with antiperoxidative activity: improvement of physicochemical properties and biological activities by introduction of carboxylic acid (2008), J. Med. Chem., 51, 4823-4833.
[Asano 2009a] Asano, S.; Ban, H.; Kino, K.; Ioriya, K.; Muraoka, M. Novel 1,4-diarylpiperidine-4-methylureas as anti-hyperlipidemic agents: dual effectors on acyl-CoA:cholesterol O-acyltransferase and low-density lipoprotein receptor expression (2009), Bioorg. Med. Chem. Lett., 19, 1062-1065.
[Asano 2009b] Asano, S.; Ban, H.; Kino, K.; Ioriya, K.; Muraoka, M. Synthesis and structure-activity relationships of N-(4-amino-2,6-diisopropylphenyl)-N-(1,4-diarylpiperidine-4-yl)methylureas as anti-hyperlipidemic agents (2009), Bioorg. Med. Chem., 17, 4636-4646.
[Jin 2009] Jin, Y.; Rho, M.; Gajulapati, K.; Jung, H.; Boovanahalli, S.; Lee, J.; Song, G.; Choi, J.; Kim, Y.; Lee, K.; Choi, Y. Synthesis of a novel series of imidazo[1,2-alpha]pyridines as acyl-CoA: Cholesterol acyltransferase (ACAT) inhibitors (2009), Bull. Korean Chem. Soc., 30, 1297-1304.
[Ohshiro 2009] Ohshiro, T.; Matsuda, D.; Nagai, K.; Doi, T.; Sunazuka, T.; Takahashi, T.; Rudel, L.L.; Omura, S.; Tomoda, H. The selectivity of beauveriolide derivatives in inhibition toward the two isozymes of acyl-CoA: cholesterol acyltransferase (2009), Chem. Pharm. Bull., 57, 377-381.
[Ohshiro 2008] Ohshiro, T.; Ohte, S.; Matsuda, D.; Ohtawa, M.; Nagamitsu, T.; Sunazuka, T.; Harigaya, Y.; Rudel, L.L.; Omura, S.; Tomoda, H. Selectivity of pyripyropene derivatives in inhibition toward acyl-CoA:cholesterol acyltransferase 2 isozyme (2008), J. Antibiot., 61, 503-508.
[Antalis 2009] Antalis, C.J.; Arnold, T.; Lee, B.; Buhman, K.K.; Siddiqui, R.A. Docosahexaenoic acid is a substrate for ACAT1 and inhibits cholesteryl ester formation from oleic acid in MCF-10A cells (2009), Prostaglandins Leukot. Essent. Fatty Acids, 80, 165-171.
[Hu 2010] Hu, H.; Liao, H.; Zhang, J.; Wu, W.; Yan, J.; Yan, Y.; Zhao, Q.; Zou, Y.; Chai, X.; Yu, S.; Wu, Q. First identification of xanthone sulfonamides as potent acyl-CoA:cholesterol acyltransferase (ACAT) inhibitors (2010), Bioorg. Med. Chem. Lett., 20, 3094-3097.
[Ohta 2010] Ohta, M.; Takahashi, K.; Kasai, M.; Shoji, Y.; Kunishiro, K.; Miike, T.; Kanda, M.; Mukai, C.; Shirahase, H. Novel tetrahydroisoquinoline derivatives with inhibitory activities against acyl-CoA: cholesterol acyltransferase and lipid peroxidation (2010), Chem. Pharm. Bull., 58, 1066-1076.
[Ohtawa 2013a] Ohtawa, M.; Yamazaki, H.; Ohte, S.; Matsuda, D.; Ohshiro, T.; Rudel, L.L.; Omura, S.; Tomoda, H.; Nagamitsu, T. Synthesis and structure-activity relationship of pyripyropene A derivatives as potent and selective acyl-CoA:cholesterol acyltransferase 2 (ACAT2) inhibitors: part 1 (2013), Bioorg. Med. Chem. Lett., 23, 1285-1287.
[Ohtawa 2013b] Ohtawa, M.; Yamazaki, H.; Matsuda, D.; Ohshiro, T.; Rudel, L.L.; Omura, S.; Tomoda, H.; Nagamitsu, T. Synthesis and structure-activity relationship of pyripyropene A derivatives as potent and selective acyl-CoA:cholesterol acyltransferase 2 (ACAT2) inhibitors: part 2 (2013), Bioorg. Med. Chem. Lett., 23, 2659-2662.
[Ohtawa 2013c] Ohtawa, M.; Yamazaki, H.; Ohte, S.; Matsuda, D.; Ohshiro, T.; Rudel, L.L.; Omura, S.; Tomoda, H.; Nagamitsu, T. Synthesis and structure-activity relationship of pyripyropene A derivatives as potent and selective acyl-CoA:cholesterol acyltransferase 2 (ACAT2) inhibitors: part 3 (2013), Bioorg. Med. Chem. Lett., 23, 3798-3801.
[Zhan 2015] Zhan, Y.; Zhang, X.W.; Xiong, Y.; Li, B.L.; Nan, F.J. Design and synthesis of simple, yet potent and selective non-ring-A pyripyropene A-based inhibitors of acyl-coenzyme A: cholesterol acyltransferase 2 (ACAT2) (2015), Org. Biomol. Chem., 14, 747-751.
[Shibuya 2018] Shibuya, K.; Kawamine, K.; Miura, T.; Ozaki, C.; Edano, T.; Mizuno, K.; Yoshinaka, Y.; Tsunenari, Y. Design, synthesis and pharmacology of aortic-selective acyl-CoA Cholesterol O-acyltransferase (ACAT/SOAT) inhibitors (2018), Bioorg. Med. Chem., 26, 4001-4013 .